MNXR133301: L-threonine 3-dehydrogenase

Reaction: NADH + D-2-Amino-3-oxobutanoate = L-allo-threonine + NAD(+)
Not balanced or not checked.
EC numbers: 1.1.1.103 (L-threonine 3-dehydrogenase)

The same reaction in each source database:
- SABIO-RK 7229: NAD+ + allo-Threonine = NADH + H+ + D-2-Amino-3-oxobutanoate
